A compound

## Properties
  Formula: C20H32O4
  Exact mass: 336.2301
  Mol weight: 336.46

## Reactions
  Arachidonate + Oxygen <=> this compound (R07053, EC 1.13.11.-)

## Pathways
  Arachidonic acid metabolism (map00590)
  Metabolic pathways (map01100)
  Serotonergic synapse (map04726)

## Classification
  Lipids > FA  Fatty acyls > FA03 Eicosanoids > FA0306 Hydroxy/hydroperoxyeicosatetraenoic acids

Name of this compound: 8(S)-HPETE
KEGG compound C14823
Also called: (5Z,9E,11Z,14Z)-(8S)-8-Hydroperoxyeicosa-5,9,11,14-tetraenoic acid; (5Z,9E,11Z,14Z)-(8S)-8-Hydroperoxyicosa-5,9,11,14-tetraenoic acid

## Cross-references
  PubChem: 17395821
  LIPIDMAPS: LMFA03060073
  NIKKAJI: J648.945A
